Regulon: PrpR regulon
Species: Moritella sp. PE36
Database: RegPrecise 3
Biological process: Methylcitrate utilization
Effector: 2-methylcitrate
Regulator family: GntR/Others
Regulator locus tag: PE36_01060, PE36_01070
Regulog: PrpR - Psychromonadaceae/Aeromonadales
Regulator type: Transcription factor
Regulation mode: repressor
Size: 6 genes in 2 operons
Method: comparative genomics reconstruction; positions are relative to the first gene's start codon

Regulated operons:
- prpR-prpB-prpC-acnD-prpF. Site: ATTGTCGACATG at -55 (score 4.6). Genes: prpR (PE36_01060): Propionate catabolism operon transcriptional regulator of GntR family [predicted]; prpB (PE36_01055): Methylisocitrate lyase (EC 4.1.3.30); prpC (PE36_01050): 2-methylcitrate synthase (EC 2.3.3.5); acnD (PE36_01045): Aconitate hydratase, predicted 2-methylcitrate dehydratase FeS dependent (EC 4.2.1.79); prpF (PE36_01040): Aconitase accessory protein PrpF.
- prpR. Sites: GATGTTGACAAT at -63 (score 4.4); ATTGTCGACAAT at -15 (score 5.8). Genes: prpR (PE36_01070): Propionate catabolism operon transcriptional regulator of GntR family [predicted].
